Caption: (a) Schematic of contrasting DNA labeling strategies. The most common approach to tracking DNA synthesis is by accessing the nucleotide salvage pathway with labeled thymidine (e.g. 15N-thymidine, 3H-thymidine) or halogenated nucleotide analogues (e.g. bromodeoxyuridine-BrdU). In contrast, D-water is incorporated by de novo nucleotide synthesis. (b) During cell division, rapid DNA synthesis coincides with complete replication of the genome, which should lead to rapid D incorporation, exceeding incorporation by maintenance biosynthetic pathways (e.g. protein turnover). During chase, D contained in protein will be diluted by ongoing turnover, whereas signal contained in genomic DNA remains relatively stable until the next cell division.
Paper: Quantifying cell division with deuterated water and multi-isotope imaging mass spectrometry (MIMS). Matthew L. Steinhauser, et al. Surf Interface Anal. ;46(Suppl 1):161-164. PMC4566163, F1
Pathway figure: Quantifying cell division with deuterated water and multi-isotope imaging mass spectrometry (MIMS)
